Reactions catalyzed by BBE-like enzymes
Aspartic acid residues in BBE-like enzymes from Morus alba promote a function shift from oxidative cyclization to dehydrogenation. Nianxin Guo, et al. Proc Natl Acad Sci U S A. 2025 Aug 19;122(34). PMC12403149, F1

Reactions catalyzed by BBE-like enzymes. (A) Typical oxidative dehydrogenation and oxidative cyclization reactions catalyzed by BBE-like enzymes from plants. (B) BBE-like enzymes from Moraceae plants in the biosynthesis pathway of D-A type natural products. BBE-like oxidocyclases from Morus alba (MaOCs) catalyze oxidative cyclization of moracin C (1) to yield benzopyran-type natural product moracin D (2) while the BBE-like diene synthases (MaDSs) catalyze the oxidative dehydrogenation of moracin C (1) to yield diene 3, which further undergoes an enzymatic intermolecular Diels–Alder (D-A) reaction with morachalcone A (4) to yield the D-A type natural product chalcomoracin (5) in the presence of BBE-like Diels–Alderases (MaDAs)
